Reaction class: S1a-S2a:*-C1a:C1c-C1c
KEGG reaction class RC03219 (atom-type changes at the reaction centre, the different atoms and the matched atoms)

Reactions:
- [Ribosomal protein S12]-3-thioaspartate + S-Adenosyl-L-methionine <=> [Ribosomal protein S12]-3-methylthioaspartate + S-Adenosyl-L-homocysteine (R10654)
